Candidate Homo sapiens genes, from OCR of the figure and alias matching: SMO, VEGFA, GLI1, ABCG2, SHH, NRP2

Caption: Noncanonical GLI1 signaling sustaining LAC growth and CSC maintenance. The HH pathway effector GLI1 can be activated even in the absence of SMO, the canonical upstream activator of HH signaling, whose expression is epigenetically silenced in many GLI1-expressing LACs. GLI1 serves as a downstream effector of oncogenic MAPK/ERK signaling, which can be triggered by ligand-binding events at NRP2 receptors expressed by the cancer cells. GLI1 then promotes features involved in tumor growth and CSC maintenance, including the transcription of known HH target genes (for example, ABCG2 and VEGFA). The VEGFA that binds epithelial-cell NRP2 receptors is secreted by the epithelial cells themselves, and this autocrine signaling loop is self-amplified by GLI1-upregulated transcription of both the receptor (NRP2) and its ligand (VEGFA). NRP2/ERK/GLI signaling can also be activated in a paracrine fashion by VEGFA secreted by cells in the tumor stroma. The stromal VEGFA production is the result of canonical SMO-dependent HH–GLI signaling triggered by SHH secreted by epithelial cells. The output of this stromal signaling includes VEGFA, which in turn bind tumor-cell NRP2, thereby triggering the noncanonical MAPK/ERK-mediated GLI1 activation illustrated in the upper panel.
Paper: Noncanonical GLI1 signaling promotes stemness features and in vivo growth in lung adenocarcinoma. A Po, et al. Oncogene. 2017 Aug 10;36(32):4641-4652. PMC5558095, Figure 7
Pathway figure: Noncanonical GLI1 signaling sustaining LAC growth and CSC maintenance
